Pathway figure: Nutrient biosynthetic pathways of A
Paper: Genome Assembly and Pathway Analysis of Edible Mushroom Agrocybe cylindracea. Yuan Liang, et al. Genomics Proteomics Bioinformatics. 2020 Jun;18(3):341-351. PMC7801210, F3

Caption: Nutrient biosynthetic pathways of A. cylindraceaThe arrows represent the enzymes that were identified in A. cylindracea, and each dot represents the metabolite that was generated by enzymatic catalysis. Different colors represent different metabolic pathways of nutrient substances, including carbohydrate (pink), GlcNAc (blue), B vitamins (green), amino acids (brown), and unsaturated fatty acids (yellow). Highly expressed enzyme-coding genes in fruiting bodies are represented as column diagrams (red columns on the left represent the gene expression level in pilei, green columns on the right represent the gene expression level in stipes). Enzyme EC numbers are provided below the respective column diagrams and P values of DEGs are provided above the respective column diagrams. The smaller the P value is, the more significant the difference in gene expression between the pilei and stipes of the A. cylindracea fruiting bodies. Double-headed arrows represent the expanded genes. DEG, differentially expressed gene; Glc, glucose; G6P, glucose 6-phosphate; F6P, fructose 6-phosphate; FBP, fructose-1,6-bisphosphatase; GAP, glyceraldehyde-3-phosphat; DHAP, dihydroxyacetone phosphate; 3-PG, 3-phospho-D-glycerate; CoA, coenzyme A; GlcNAc-1P, N-acetylglucosamine-1-phosphate; DHF, dihydrofolate; THF, tetrahydrofolate; NAD, nicotinamide adenine dinucleotide; NADP, nicotinamide adenine dinucleotide phosphate; FMN, flavin mononucleotide; FAD, flavin adenine dinucleotide; ACP, acyl carrier protein; TMP, thiamin monophosphate.
